Glycogen biosynthesis in Escherichia coli (strain UTI89 / UPEC)

Class: Glycan biosynthesis

Member: Glycogen synthase, gene glgA (UTI89_C3938), UniProt Q1R5J7, EC 2.4.1.21
  [(1->4)-alpha-D-glucosyl](n) + ADP-alpha-D-glucose = [(1->4)-alpha-D-glucosyl](n+1) + ADP + H(+) [RHEA:18189]
  Function: Synthesizes alpha-1,4-glucan chains using ADP-glucose.
  Evidence for the pathway: by sequence model
Member: 1,4-alpha-glucan branching enzyme GlgB, gene glgB (UTI89_C3941), UniProt Q1R5J4, EC 2.4.1.18
  Transfers a segment of a (1->4)-alpha-D-glucan chain to a primary hydroxy group in a similar glucan chain.
  Evidence for the pathway: by sequence model
Member: Glucose-1-phosphate adenylyltransferase, gene glgC (UTI89_C3939), UniProt Q1R5J6, EC 2.7.7.27
  alpha-D-glucose 1-phosphate + ATP + H(+) = ADP-alpha-D-glucose + diphosphate [RHEA:12120]
  Regulation: Allosterically activated by fructose-1,6-bisphosphate (F16BP) and inhibited by AMP.
  Function: Involved in the biosynthesis of ADP-glucose, a building block required for the elongation reactions to produce glycogen. Catalyzes the reaction between ATP and alpha-D-glucose 1-phosphate (G1P) to produce pyrophosphate and ADP-Glc.
  Evidence for the pathway: by sequence model
